Huang Qi
Mus musculus, Comparative Toxicogenomics Database, MeSH C027492

Huang Qi results in increased expression of protein:
- Aqp9, Ccnd1, Gk, Gpd1, Irs1, Irs2, Pcna, Pik3ca (PMID 37918281)
- Il6, Tnf (PMID 24244327)

Huang Qi results in increased expression of mRNA:
- Il6, Tnf (PMID 24244327)
- Aqp9 (PMID 37918281)

Huang Qi results in increased phosphorylation of protein:
- Akt1 (PMID 37918281)

Huang Qi results in decreased expression of protein:
- Pygl (PMID 37918281)

Huang Qi results in increased activity of protein:
- Sod1 (PMID 37918281)

Interactions in context:
- [Huang Qi co-treated with Coptidis rhizoma extract co-treated with Aconitic Acid co-treated with Centella asiatica extract] inhibits the reaction [[Streptozocin co-treated with NG-Nitroarginine Methyl Ester] results in increased expression of ACTA2 mRNA] (PMID 38282657)
- [Huang Qi co-treated with fuzi drug herbal] inhibits the reaction [Doxorubicin results in increased expression of ARG2 mRNA] (PMID 36587877)
- Huang Qi inhibits the reaction [Doxorubicin results in increased expression of ARG2 mRNA] (PMID 36587877)
- [Huang Qi co-treated with Coptidis rhizoma extract co-treated with Aconitic Acid co-treated with Centella asiatica extract] inhibits the reaction [[Streptozocin co-treated with NG-Nitroarginine Methyl Ester] results in decreased expression of ATF3 mRNA] (PMID 38282657)
- [Huang Qi co-treated with Coptidis rhizoma extract co-treated with Aconitic Acid co-treated with Centella asiatica extract] inhibits the reaction [[Streptozocin co-treated with NG-Nitroarginine Methyl Ester] results in decreased expression of ATF3 protein] (PMID 38282657)
- [Huang Qi co-treated with Coptidis rhizoma extract co-treated with Aconitic Acid co-treated with Centella asiatica extract] inhibits the reaction [[Streptozocin co-treated with NG-Nitroarginine Methyl Ester] results in decreased expression of CELF2 mRNA] (PMID 38282657)
- [Huang Qi co-treated with Coptidis rhizoma extract co-treated with Aconitic Acid co-treated with Centella asiatica extract] inhibits the reaction [[Streptozocin co-treated with NG-Nitroarginine Methyl Ester] results in decreased expression of CELF2 protein] (PMID 38282657)
- [Huang Qi co-treated with Coptidis rhizoma extract co-treated with Aconitic Acid co-treated with Centella asiatica extract] inhibits the reaction [[Streptozocin co-treated with NG-Nitroarginine Methyl Ester] results in decreased expression of CPEB2 mRNA] (PMID 38282657)
- [Huang Qi co-treated with Coptidis rhizoma extract co-treated with Aconitic Acid co-treated with Centella asiatica extract] inhibits the reaction [[Streptozocin co-treated with NG-Nitroarginine Methyl Ester] results in decreased expression of CPEB2 protein] (PMID 38282657)
- [Huang Qi co-treated with Coptidis rhizoma extract co-treated with Aconitic Acid co-treated with Centella asiatica extract] inhibits the reaction [[Streptozocin co-treated with NG-Nitroarginine Methyl Ester] results in increased expression of DDIT3 mRNA] (PMID 38282657)
- [Huang Qi co-treated with Coptidis rhizoma extract co-treated with Aconitic Acid co-treated with Centella asiatica extract] inhibits the reaction [[Streptozocin co-treated with NG-Nitroarginine Methyl Ester] results in decreased expression of EDEM3 mRNA] (PMID 38282657)
- [Huang Qi co-treated with Coptidis rhizoma extract co-treated with Aconitic Acid co-treated with Centella asiatica extract] inhibits the reaction [[Streptozocin co-treated with NG-Nitroarginine Methyl Ester] results in decreased expression of EDEM3 protein] (PMID 38282657)
- [Huang Qi co-treated with Coptidis rhizoma extract co-treated with Aconitic Acid co-treated with Centella asiatica extract] inhibits the reaction [[Streptozocin co-treated with NG-Nitroarginine Methyl Ester] results in increased expression of FN1 protein] (PMID 38282657)
- [Huang Qi co-treated with Coptidis rhizoma extract co-treated with Aconitic Acid co-treated with Centella asiatica extract] inhibits the reaction [[Sugars co-treated with TGFB1 protein] results in increased expression of FN1 protein] (PMID 38282657)
- [Huang Qi co-treated with Coptidis rhizoma extract co-treated with Aconitic Acid co-treated with Centella asiatica extract] inhibits the reaction [[Streptozocin co-treated with NG-Nitroarginine Methyl Ester] results in increased expression of HSPA5 mRNA] (PMID 38282657)
- Huang Qi inhibits the reaction [Lipopolysaccharides results in increased expression of IL6 mRNA] (PMID 24244327)
- Huang Qi inhibits the reaction [Lipopolysaccharides results in increased expression of IL6 protein] (PMID 24244327)
- [Huang Qi co-treated with Coptidis rhizoma extract co-treated with Aconitic Acid co-treated with Centella asiatica extract] inhibits the reaction [[Streptozocin co-treated with NG-Nitroarginine Methyl Ester] results in increased expression of LAMA1 protein] (PMID 38282657)
- [Huang Qi co-treated with Coptidis rhizoma extract co-treated with Aconitic Acid co-treated with Centella asiatica extract] inhibits the reaction [[Streptozocin co-treated with NG-Nitroarginine Methyl Ester] results in increased expression of MIR377] (PMID 38282657)
- [Huang Qi co-treated with Coptidis rhizoma extract co-treated with Aconitic Acid co-treated with Centella asiatica extract] inhibits the reaction [[Streptozocin co-treated with NG-Nitroarginine Methyl Ester] results in increased expression of MIR379] (PMID 38282657)
- [Huang Qi co-treated with Coptidis rhizoma extract co-treated with Aconitic Acid co-treated with Centella asiatica extract] inhibits the reaction [[Streptozocin co-treated with NG-Nitroarginine Methyl Ester] results in increased expression of MIR494] (PMID 38282657)
- [Huang Qi co-treated with Coptidis rhizoma extract co-treated with Aconitic Acid co-treated with Centella asiatica extract] inhibits the reaction [[Streptozocin co-treated with NG-Nitroarginine Methyl Ester] results in increased expression of MIR495] (PMID 38282657)
- [Huang Qi co-treated with fuzi drug herbal] inhibits the reaction [Doxorubicin results in increased expression of PLA2G4C mRNA] (PMID 36587877)
- Huang Qi inhibits the reaction [Doxorubicin results in increased expression of PLA2G4C mRNA] (PMID 36587877)
- [Huang Qi co-treated with fuzi drug herbal] inhibits the reaction [Doxorubicin results in increased expression of PTGS2 mRNA] (PMID 36587877)
- Huang Qi inhibits the reaction [Doxorubicin results in increased expression of PTGS2 mRNA] (PMID 36587877)
- [Huang Qi co-treated with Carvedilol] results in increased expression of RYR2 mRNA (PMID 21924056)
- [Huang Qi co-treated with Coptidis rhizoma extract co-treated with Aconitic Acid co-treated with Centella asiatica extract] inhibits the reaction [[Streptozocin co-treated with NG-Nitroarginine Methyl Ester] results in increased phosphorylation of SMAD2 protein] (PMID 38282657)
- [Huang Qi co-treated with Coptidis rhizoma extract co-treated with Aconitic Acid co-treated with Centella asiatica extract] inhibits the reaction [[Streptozocin co-treated with NG-Nitroarginine Methyl Ester] results in increased phosphorylation of SMAD3 protein] (PMID 38282657)
- [Huang Qi co-treated with Coptidis rhizoma extract co-treated with Aconitic Acid co-treated with Centella asiatica extract] inhibits the reaction [[Streptozocin co-treated with NG-Nitroarginine Methyl Ester] results in increased expression of TGFB1 protein] (PMID 38282657)
- Huang Qi inhibits the reaction [Lipopolysaccharides results in increased expression of TNF mRNA] (PMID 24244327)
- Huang Qi inhibits the reaction [Lipopolysaccharides results in increased expression of TNF protein] (PMID 24244327)

Effects on cell and tissue processes:
- [fuzi drug herbal co-treated with Huang Qi] affects the reaction [[Doxorubicin affects amino acid metabolic process] which affects the abundance of Glutamine], in Serum (PMID 36587877)
- [fuzi drug herbal co-treated with Huang Qi] affects the reaction [[Doxorubicin affects amino acid metabolic process] which affects the abundance of Histidine], in Serum (PMID 36587877)
- [fuzi drug herbal co-treated with Huang Qi] affects the reaction [[Doxorubicin affects amino acid metabolic process] which affects the abundance of Kynurenine], in Serum (PMID 36587877)
- [fuzi drug herbal co-treated with Huang Qi] affects the reaction [[Doxorubicin affects amino acid metabolic process] which affects the abundance of Lysine], in Serum (PMID 36587877)
- [fuzi drug herbal co-treated with Huang Qi] affects the reaction [[Doxorubicin affects amino acid metabolic process] which affects the abundance of N-caproylglycine], in Serum (PMID 36587877)
- [fuzi drug herbal co-treated with Huang Qi] affects the reaction [[Doxorubicin affects amino acid metabolic process] which affects the abundance of Ornithine], in Serum (PMID 36587877)
- [fuzi drug herbal co-treated with Huang Qi] affects the reaction [[Doxorubicin affects amino acid metabolic process] which affects the abundance of Proline], in Serum (PMID 36587877)
- Huang Qi affects the reaction [[Doxorubicin affects amino acid metabolic process] which affects the abundance of Arginine], in Serum (PMID 36587877)
- Huang Qi affects the reaction [[Doxorubicin affects amino acid metabolic process] which affects the abundance of Glutamine], in Serum (PMID 36587877)
- Huang Qi affects the reaction [[Doxorubicin affects amino acid metabolic process] which affects the abundance of Kynurenine], in Serum (PMID 36587877)
- Huang Qi affects the reaction [[Doxorubicin affects amino acid metabolic process] which affects the abundance of Lysine], in Serum (PMID 36587877)
- Huang Qi affects the reaction [[Doxorubicin affects amino acid metabolic process] which affects the abundance of N-caproylglycine], in Serum (PMID 36587877)
- Huang Qi affects the reaction [[Doxorubicin affects amino acid metabolic process] which affects the abundance of Ornithine], in Serum (PMID 36587877)
- [Huang Qi co-treated with fuzi drug herbal] affects the reaction [[Doxorubicin affects amino acid metabolic process] which affects the abundance of Arginine], in Serum (PMID 36587877)
- [Huang Qi co-treated with fuzi drug herbal] affects the reaction [[Doxorubicin affects amino acid metabolic process] which affects the abundance of Tyrosine], in Serum (PMID 36587877)
- [fuzi drug herbal co-treated with Huang Qi] affects the reaction [[Doxorubicin affects carnitine metabolic process] which affects the abundance of lauroylcarnitine], in Serum (PMID 36587877)
- [fuzi drug herbal co-treated with Huang Qi] affects the reaction [[Doxorubicin affects fatty acid metabolic process] which affects the abundance of 3-hydroxydodecanoic acid], in Serum (PMID 36587877)
- [fuzi drug herbal co-treated with Huang Qi] affects the reaction [[Doxorubicin affects fatty acid metabolic process] which affects the abundance of Arachidonic Acid], in Serum (PMID 36587877)
- Huang Qi affects the reaction [[Doxorubicin affects fatty acid metabolic process] which affects the abundance of Arachidonic Acid], in Serum (PMID 36587877)
- [Huang Qi co-treated with fuzi drug herbal] affects the reaction [[Doxorubicin affects fatty acid metabolic process] which affects the abundance of Docosahexaenoic Acids], in Serum (PMID 36587877)
- [Huang Qi affects glucose homeostasis] which results in increased abundance of Blood Glucose, in Blood (PMID 37918281)
- [fuzi drug herbal co-treated with Huang Qi] affects the reaction [[Doxorubicin affects glycerophospholipid metabolic process] which affects the abundance of Glycerylphosphorylcholine], in Serum (PMID 36587877)
- Huang Qi affects the reaction [[Doxorubicin affects glycerophospholipid metabolic process] which affects the abundance of Glycerylphosphorylcholine], in Serum (PMID 36587877)
- [Huang Qi co-treated with fuzi drug herbal] affects the reaction [[Doxorubicin affects lactate metabolic process] which affects the abundance of Lactic Acid], in Serum (PMID 36587877)
- Huang Qi results in increased liver regeneration, in Liver (PMID 37918281)
- [fuzi drug herbal co-treated with Huang Qi] affects the reaction [[Doxorubicin affects L-pipecolic acid biosynthetic process] which affects the abundance of pipecolic acid], in Serum (PMID 36587877)
- Huang Qi affects the reaction [[Doxorubicin affects L-pipecolic acid biosynthetic process] which affects the abundance of pipecolic acid], in Serum (PMID 36587877)
- [Huang Qi results in increased negative regulation of reactive oxygen species biosynthetic process] which results in decreased abundance of Hydrogen Peroxide, in Liver (PMID 37918281)
- [Huang Qi results in increased negative regulation of reactive oxygen species biosynthetic process] which results in decreased abundance of Malondialdehyde, in Liver (PMID 37918281)
- [fuzi drug herbal co-treated with Huang Qi] inhibits the reaction [Doxorubicin results in decreased nucleus organization], in Heart, Cell Nucleus (PMID 36587877)
- Huang Qi inhibits the reaction [Doxorubicin results in decreased nucleus organization], in Heart, Cell Nucleus (PMID 36587877)
- [fuzi drug herbal co-treated with Huang Qi] affects the reaction [[Doxorubicin affects oxoacid metabolic process] which affects the abundance of Ketoglutaric Acids], in Serum (PMID 36587877)
- Huang Qi affects the reaction [[Doxorubicin affects oxoacid metabolic process] which affects the abundance of Ketoglutaric Acids], in Serum (PMID 36587877)
- Huang Qi results in increased positive regulation of cell population proliferation, in Liver (PMID 37918281)
- Huang Qi results in increased positive regulation of gluconeogenesis, in Liver (PMID 37918281)
- [Huang Qi results in increased positive regulation of glutathione biosynthetic process] which results in increased abundance of Glutathione, in Liver (PMID 37918281)
- Huang Qi results in increased positive regulation of glycerol transport, in Liver (PMID 37918281)
- [Huang Qi co-treated with fuzi drug herbal] affects the reaction [[Doxorubicin affects prostaglandin metabolic process] which affects the abundance of Dinoprostone], in Serum (PMID 36587877)
- [Huang Qi co-treated with fuzi drug herbal] affects the reaction [[Doxorubicin affects pyruvate metabolic process] which affects the abundance of phenylpyruvic acid], in Serum (PMID 36587877)
- Huang Qi affects the reaction [[Doxorubicin affects steroid metabolic process] which affects the abundance of Taurochenodeoxycholic Acid], in Serum (PMID 36587877)
- [Huang Qi co-treated with fuzi drug herbal] affects the reaction [[Doxorubicin affects steroid metabolic process] which affects the abundance of Taurochenodeoxycholic Acid], in Serum (PMID 36587877)
- [Huang Qi co-treated with fuzi drug herbal] affects the reaction [[Doxorubicin affects succinate metabolic process] which affects the abundance of Succinic Acid], in Serum (PMID 36587877)
- [fuzi drug herbal co-treated with Huang Qi] inhibits the reaction [Doxorubicin results in increased vacuole organization], in Heart, Cytoplasm (PMID 36587877)
- Huang Qi inhibits the reaction [Doxorubicin results in increased vacuole organization], in Heart, Cytoplasm (PMID 36587877)
